A human gene variant entry

## Variations
mutations; OmimVar: 600617

## Networks
CRH-ACTH-cortisol signaling (nt06310)

## Diseases
Congenital adrenal hyperplasia (H00216)

This variant is STAR mutation.
KEGG variant 6770v1, Homo sapiens
Type: Loss of function
Gene: STAR  steroidogenic acute regulatory protein, mitochondrial

## References
Lin D et al. Role of steroidogenic acute regulatory protein in adrenal and gonadal steroidogenesis. Science 267:1828-31 (1995) PMID:7892608
